A KEGG ortholog group

Reactions catalysed
* N-Monomethyl-2-aminoethylphosphonate + Acceptor + H2O <=> Phosphonoacetaldehyde + Methylamine + Reduced acceptor (R13438)

Pathways
* Phosphonate and phosphinate metabolism (map00440)

Functional classification
* Enzymes > 1. Oxidoreductases > 1.5  Acting on the CH-NH group of donors > 1.5.99  With unknown physiological acceptors > 1.5.99.16  this ortholog

The ortholog described above: 2-(methylaminoethyl)phosphonate dehydrogenase (acceptor)
KEGG ortholog K28018
Symbol: pbfC
EC: 1.5.99.16

Cross-references
* COG: COG0665

References
* Zangelmi E et al. Deciphering the role of recurrent FAD-dependent enzymes in bacterial phosphonate catabolism. iScience 26:108108 (2023) PMID:37876809
